Relations of Homo sapiens ADAD2 in Comparative Toxicogenomics Database, through Pathway Commons

ADAD2 is affected by (+)-catechin [PMID 24763279]; N(alpha)-methyl-L-tryptophan [PMID 31054353]; benzo[a]pyrene [PMID 27901495]; bisphenol A [PMID 31601247]; fulvestrant [PMID 31601247]; ivermectin [PMID 32959892]; valproic acid [PMID 29154799].